A biochemical reaction

## Equation
ATP + Coenzyme F420 + L-Glutamate <=> ADP + Coenzyme F420-3 + Orthophosphate

## Compounds
ATP (C00002, C10H16N5O13P3)
ADP (C00008, C10H15N5O10P2)
Orthophosphate (C00009, H3PO4)
L-Glutamate (C00025, C5H9NO4)
Coenzyme F420 (C00876, C29H36N5O18P)
Coenzyme F420-3 (C19151, C34H43N6O21P)

## Substrate-product pairs
ATP / ADP (RC00002)
L-Glutamate / Coenzyme F420-3 (RC00064)
Coenzyme F420 / Coenzyme F420-3 (RC00090)

## Pathways
Methane metabolism (map00680)
Metabolic pathways (map01100)
Microbial metabolism in diverse environments (map01120)

Name of this reaction: L-glutamate:coenzyme gamma-F420-2 (ADP-forming)
KEGG reaction R09401

## Enzymes
coenzyme gamma-F420-2:alpha-L-glutamate ligase (EC 6.3.2.32)

## Orthologs
gamma-F420-2:alpha-L-glutamate ligase (cofF, K14940)

## Cross-references
RHEA: 42335
